ganglio-series glycosphingolipids biosynthesis (MetaCyc pathway)

26 reactions in ModelSEED biochemistry, ordered through shared intermediates.

1. UDP-glucose + Ceramide <=> UDP + H+ + Glucocerebroside
  UDP-glucose:N-acylsphingosine D-glucosyltransferase, rxn01088; EC 2.4.1.80
2. Glucocerebroside + UDP-D-galactopyranose <=> UDP + H+ + Lactosyl-Ceramides
  unnamed reaction, rxn44259; EC 2.4.1.274
3. CMP-N-acetylneuraminate + Lactosyl-Ceramides <=> CMP + H+ + Neu5Ac-alpha2->6Gal-beta1->4Glc-beta1->1'Cer
  CMP-sialic acid:lactosylceramide sialyltransferase, rxn17630; EC 2.4.99.11
4. H+ + Ceramides + UDP-GLUCOSE <=> UDP + Glucosyl-Ceramides
  glucosylceramide synthase, rxn19284; EC 2.4.1.80
5. UDP-galactose + Glucosyl-Cermaides <=> UDP + H+ + Lactosyl-Ceramides
  UDP-Gal:glucosylceramide beta1->4galactosyltransferase, rxn22401; EC 2.4.1.274
6. CMP-N-acetylneuraminate + Lactosyl-Ceramides <=> CMP + H+ + GM3
  cytidine monophosphoacetylneuraminate-lactosylceramide alpha2,3- sialyltransferase, rxn17637; EC 2.4.99.9
7. CMP-N-acetylneuraminate + GM3 <=> CMP + H+ + GD3
  CMP-N-acetylneuraminate:alpha-N-acetylneuraminyl-2,3-beta-D-galactoside alpha-2,8-N-acetylneuraminyltransferase, rxn06735; EC 2.4.99.8
8. GD3 + UDP-GalNAc <=> UDP + H+ + Ganglioside-GD2
  unnamed reaction, rxn41155; EC 2.4.1.92
9. UDP-D-galactopyranose + Ganglioside-GD2 <=> UDP + H+ + GD1b
  unnamed reaction, rxn46960
10. CMP-N-acetylneuraminate + GD1b <=> CMP + H+ + GT1b
  R05116, rxn03466; EC 2.4.99.2, 2.4.99.4
11. CMP-N-acetylneuraminate + GT1b <=> CMP + H+ + GQ1
  R05114, rxn03464; EC 2.4.99.-
12. CMP-N-acetylneuraminate + GD1a <=> CMP + H+ + GT1a
  CMP-N-acetylneuraminate:alpha-N-acetylneuraminyl-2,3-beta-D-galactoside alpha-2,8-N-acetylneuraminyltransferase, rxn03184; EC 2.4.99.-, 2.4.99.8
13. UDP-N-acetyl-D-galactosamine + GM3 <=> UDP + H+ + CPD-1100
  GM2 synthase, rxn17617; EC 2.4.1.92
14. UDP-galactose + CPD-1100 <=> UDP + H+ + CPD-7188
  uridine diphosphogalactose-ceramide galactosyltransferase, rxn19760; EC 2.4.1.62
15. CMP-N-acetylneuraminate + CPD-7188 <=> CMP + H+ + GD1a
  CMP-N-acetylneuraminate:D-galactosyl-N-acetyl-D-galactosaminyl-(N-acetylneuraminyl)-D-galactosyl-D-glucosylceramide N-acetylneuraminyltransferase, rxn17631; EC 2.4.99.2
16. GA2 + UDP-D-galactopyranose <=> UDP + H+ + CPD-19631
  unnamed reaction, rxn42111; EC 2.4.1.62
17. CMP-N-acetylneuraminate + CPD-19631 <=> CMP + H+ + Ganglioside-GM1b
  unnamed reaction, rxn45548
18. CMP-N-acetylneuraminate + Ganglioside-GM1b <=> CMP + H+ + Ganglioside-GD1c
  unnamed reaction, rxn46293
19. CPD-1100 + UDP-D-galactopyranose <=> UDP + H+ + CPD-7188
  unnamed reaction, rxn42404
20. CMP-N-acetylneuraminate + Ganglioside-GQ1c <=> CMP + H+ + Ganglioside-GP1c
  unnamed reaction, rxn43528
21. Lactosyl-Ceramides + UDP-GalNAc <=> UDP + H+ + GA2
  unnamed reaction, rxn43808
22. CMP-N-acetylneuraminate + GD3 <=> CMP + H+ + NeuAc-alpha2->8NeuAc-alpha2->8NeuAc2->3LacCer
  unnamed reaction, rxn43984
23. NeuAc-alpha2->8NeuAc-alpha2->8NeuAc2->3LacCer + UDP-GalNAc <=> UDP + H+ + Ganglioside-GT2
  unnamed reaction, rxn44343
24. UDP-D-galactopyranose + Ganglioside-GT2 <=> UDP + H+ + Ganglioside-GT1c
  unnamed reaction, rxn46021
25. CMP-N-acetylneuraminate + Ganglioside-GT1c <=> CMP + H+ + Ganglioside-GQ1c
  unnamed reaction, rxn47939
26. GM3 + UDP-GalNAc <=> UDP + H+ + CPD-1100
  unnamed reaction, rxn48227

Classes: Sphingolipid Biosynthesis; Fatty Acid and Lipid Biosynthesis

Contained in: superpathway of glycosphingolipids biosynthesis